Rcvrn (MGI:MGI:97883)
GO-CAM causal activity model. Organism: Mus musculus.

Annotated activities:
- Rcvrn has calcium ion binding [PMID 15173221]
- Rcvrn acts causally upstream of or within phototransduction [PMID 15173221]
- Rcvrn acts causally upstream of or within regulation of calcium ion transport [PMID 15173221]
- Rcvrn acts causally upstream of or within visual perception [PMID 15173221]